Category: Nuclear speckles
Organism: Homo sapiens
Source: HPA subcellular, additional location

Members (43):
- ABHD17A, ADAM33, ANKRD44, BNIP3L, CARMIL1, CCDC32, CLIC5, CMTR2, DENND1B, EFCAB13, EGFL8, EPOR, FASTK, H2AX, HOXA6, HSPB6, KCTD20, MAPK9, MAPT, NCAPG2, NDUFB1, NME8, PCLO, PDZK1IP1, PPP1R16B, PSMD8, RAD18, RUFY1, S100A11, S1PR2, SIRT7, SLC9C2, SLU7, TAP2, TBXA2R, TMEM259, USP36, ZAR1L, ZKSCAN7, ZNF337, ZNF416, ZNF560, ZNF843